D-alanine--D-alanyl carrier protein ligase (gene DLTA, UniProt Q1JGF0, HMDBP13865); also called DCL, D-alanine--poly(phosphoribitol) ligase subunit 1, D-alanine-activating enzyme, DAE

Organism: Streptococcus pyogenes MGAS10270
EC: 6.2.1.54
Specific function: Catalyzes the first step in the D-alanylation of lipoteichoic acid (LTA), the activation of D-alanine and its transfer onto the D-alanyl carrier protein (Dcp) DltC. In an ATP-dependent two-step reaction, forms a high energy D-alanyl-AMP intermediate, followed by transfer of the D-alanyl residue as a thiol ester to the phosphopantheinyl prosthetic group of the Dcp. D-alanylation of LTA plays an important role in modulating the properties of the cell wall in Gram-positive bacteria, influencing the net charge of the cell wall.
Domains: AMP-binding (PF00501), DUF4009 (PF13193)

Associated metabolites:
Lipoteichoic acid

Pathways:
Cationic antimicrobial peptide (CAMP) resistance (map01503); D-Amino acid metabolism (map00470); lipoteichoic acid biosynthesis; Two-component system (map02020)

Gene Ontology:
Biological process: lipoteichoic acid biosynthetic process
Cellular component: cytoplasm
Molecular function: ATP binding; D-alanine [D-alanyl carrier protein] ligase activity

References:
PMID 16636287